Kinetic measurements of one enzymatic reaction
Bacillus cereus: unspecific monooxygenase (EC 1.14.14.1), CYP102A5 (Q81BF4). Source: Cloning, expression and characterization of a fast self-sufficient P450: CYP102A5 from Bacillus cereus (PMID 17945181).
  forward direction

Reaction: Linoleate + CYP102A5 <-> Enzyme-ligand complex (SABIO-RK)